# CEBPD (CCAAT enhancer binding protein delta)

Organism: Homo sapiens
Source: OmniPath curated transcription factor targets

Targets, with the resources that list them (21):
- ALOX5AP (arachidonate 5-lipoxygenase activating protein): CollecTRI, DoRothEA, DoRothEA-A, HTRI, HTRIdb, RegNetwork, TRED; PMID 12571239
- C3 (complement C3): CollecTRI, DoRothEA, ExTRI, NTNU.Curated, ReMap, RegNetwork, TRED, TRRUST; PMID 14725791, 8385337
- CASP8 (caspase 8): CollecTRI, DoRothEA, TRRUST; PMID 24810056
- CCL20 (C-C motif chemokine ligand 20): CollecTRI, DoRothEA, SIGNOR, TRRUST; PMID 23028973
- CFTR (CF transmembrane conductance regulator): CollecTRI, DoRothEA, DoRothEA-A, ExTRI, HTRI, HTRIdb, RegNetwork, TRED; PMID 7499410
- CXCL1 (C-X-C motif chemokine ligand 1): CollecTRI, DoRothEA, SIGNOR, TRRUST; PMID 23028973
- CYP19A1 (cytochrome P450 family 19 subfamily A member 1): CollecTRI, DoRothEA, ExTRI, JASPAR, RegNetwork, TRED, TRRUST; PMID 11994385, 18519709
- DDIT3 (DNA damage inducible transcript 3): CollecTRI, DoRothEA, ExTRI, NTNU.Curated, TRRUST; PMID 20971808, 22347430
- GADD45G (growth arrest and DNA damage inducible gamma): ARACNe-GTEx, CollecTRI, DoRothEA, RegNetwork, TRED, TRRUST; PMID 11012671
- GAPDH (glyceraldehyde-3-phosphate dehydrogenase): CollecTRI, DoRothEA, DoRothEA-A, HTRI, HTRIdb, TRRUST; PMID 12842822
- IGF1 (insulin like growth factor 1): CollecTRI, DoRothEA, ExTRI, HTRI, HTRIdb; PMID 10187857, 10614631, 11278589, 11390399, 12791769, 19103645, 24440782
- IL23A (interleukin 23 subunit alpha): CollecTRI, DoRothEA, SIGNOR, TRRUST; PMID 23028973
- PDGFRA (platelet derived growth factor receptor alpha): CollecTRI, DoRothEA, ExTRI, GEREDB, JASPAR, TRRUST; PMID 10464291, 11278956, 12130557, 9915775
- POU5F1 (POU class 5 homeobox 1): CollecTRI, DoRothEA, RegNetwork, TRED, TRRUST; PMID 15284209
- PPARG (peroxisome proliferator activated receptor gamma): CollecTRI, DoRothEA, ExTRI, NTNU.Curated, SIGNOR, TRRUST; PMID 10649448, 12215492, 12524424, 15284209, 18619497, 20444940, 20971808, 9367890
- PRL (prolactin): CollecTRI, DoRothEA, ExTRI, TRRUST; PMID 10455153, 21980073
- PTGS2 (prostaglandin-endoperoxide synthase 2): CollecTRI, DoRothEA, DoRothEA-A, ExTRI, HTRI, HTRIdb, JASPAR, NTNU.Curated, RegNetwork, TFactS, TRED, TRRUST; PMID 10841183, 10956548, 16256955, 16397300, 18820298, 19908286, 20506344, 7559624
- SOD1 (superoxide dismutase 1): CollecTRI, DoRothEA, GEREDB, SIGNOR, TRRUST; PMID 20385105
- TNF (tumor necrosis factor): CollecTRI, DoRothEA, ExTRI, RegNetwork, TRED, TRRUST; PMID 10629048, 10796884, 15284209, 20220144, 22514649
- TNFAIP6 (TNF alpha induced protein 6): CollecTRI, DoRothEA, SIGNOR, TRRUST; PMID 23028973
- VIP (vasoactive intestinal peptide): PAZAR; PMID 7713908
